MNXR147497: N-long-chain-fatty-acyl-L-glutamate amidohydrolase

Reaction: Long-chain carboxylate (MNXM726857) + L-glutamate (MNXM741173) = N-Long-chain-fatty-acyl-L-glutamate (MNXM736746) + H2O (WATER)
Not balanced or not checked.
EC numbers: 3.5.1.55 (long-chain-fatty-acyl-glutamate deacylase)

The same reaction in each source database:
- KEGG R02040 (N-long-chain-fatty-acyl-L-glutamate amidohydrolase): N-Long-chain-fatty-acyl-L-glutamate + H2O <=> Long-chain carboxylate + L-Glutamate
